Pathway figure: The potato R locus codes for dihydroflavonol 4-reductase
Paper: The potato R locus codes for dihydroflavonol 4-reductase. Yongfei Zhang, et al. Theor Appl Genet. 2009 Sep;119(5):931-937. PMC2729421, F4
Automatic matches of the figure's words to Homo sapiens gene names (unchecked): LYST

Caption: Generalized anthocyanin biosynthetic pathway (adapted from Holton and Cornish ), illustrating the various chemical reactions that DFR can, in principle, catalyze en route to producing red (pelargonidin-based), pink (cyanidin-based), and purple (delphinidin-based) anthocyanin pigments. Enzyme abbreviations: CHS chalcone synthase, CHI chalcone isomerase, F3H flavanone 3-hydroxylase, F3′H flavonoid 3′-hydroxylase, F3′5′H flavonoid 3′,5′-hydroxylase, DFR dihydroflavonol 4-reductase, ANS anthocyanidin synthase, GT UDP-glucose anthocyanidin 3-O-glucosyltransferase, RT UDP-rhamnose anthocyanidin-3-glucoside rhamnosyltransferase
